Organism: Pseudomonas putida (strain ATCC 47054 / DSM 6125 / CFBP 8728 / NCIMB 11950 / KT2440)

Sub-pathway: D-glyceraldehyde 3-phosphate and glycerone phosphate from D-glucose
Step 2 of 4: Glucose-6-phosphate isomerase 1, gene pgi1 (PP_1808), UniProt Q88LW9, EC 5.3.1.9
  alpha-D-glucose 6-phosphate = beta-D-fructose 6-phosphate [RHEA:11816]
  Location: Cytoplasm
  Function: Catalyzes the reversible isomerization of glucose-6-phosphate to fructose-6-phosphate.
  Evidence for the pathway: by sequence model
Step 2 of 4: Glucose-6-phosphate isomerase 2, gene pgi2 (PP_4701), UniProt Q88DW7, EC 5.3.1.9
  alpha-D-glucose 6-phosphate = beta-D-fructose 6-phosphate [RHEA:11816]
  Location: Cytoplasm
  Evidence for the pathway: by sequence model

Sub-pathway: D-glyceraldehyde 3-phosphate from glycerone phosphate
Step 1 of 1: Triosephosphate isomerase, gene tpiA (PP_4715), UniProt Q88DV4, EC 5.3.1.1
  D-glyceraldehyde 3-phosphate = dihydroxyacetone phosphate [RHEA:18585]
  Location: Cytoplasm
  Function: Involved in the gluconeogenesis. Catalyzes stereospecifically the conversion of dihydroxyacetone phosphate (DHAP) to D-glyceraldehyde-3-phosphate (G3P).
  Evidence for the pathway: by sequence model

Sub-pathway: pyruvate from D-glyceraldehyde 3-phosphate
Step 2 of 5: Phosphoglycerate kinase, gene pgk (PP_4963), UniProt Q88D64, EC 2.7.2.3
  (2R)-3-phosphoglycerate + ATP = (2R)-3-phospho-glyceroyl phosphate + ADP [RHEA:14801]
  Location: Cytoplasm
  Evidence for the pathway: by sequence model
Step 3 of 5: 2,3-bisphosphoglycerate-independent phosphoglycerate mutase, gene gpmI (PP_5056), UniProt Q88CX4, EC 5.4.2.12
  (2R)-2-phosphoglycerate = (2R)-3-phosphoglycerate [RHEA:15901]
  Cofactors: Mn(2+)
  Evidence for the pathway: by sequence model
Step 4 of 5: Enolase, gene eno (PP_1612), UniProt Q88MF9, EC 4.2.1.11
  (2R)-2-phosphoglycerate = phosphoenolpyruvate + H2O [RHEA:10164]
  Cofactors: Mg(2+)
  Location: Cytoplasm. Secreted. Cell surface
  Evidence for the pathway: by sequence model

Pathway: glycolysis (carbohydrate degradation) in Pseudomonas putida (strain ATCC 47054 / DSM 6125 / CFBP 8728 / NCIMB 11950 / KT2440).
